Relations of Homo sapiens DDX3Y in Comparative Toxicogenomics Database, through Pathway Commons

DDX3Y is affected by 17beta-estradiol [PMID 16514628]; 2,2',4,4'-Tetrabromodiphenyl ether [PMID 31675489]; 2,4,6-tribromophenol [PMID 31675489]; 3,3',5,5'-tetrabromobisphenol A [PMID 31675489]; 4,4'-sulfonyldiphenol [PMID 34186270]; Bisphenol B [PMID 34186270]; N(alpha)-methyl-L-tryptophan [PMID 31054353]; Selenium [PMID 19244175]; Silver [PMID 26551752]; Zinc deficiency [PMID 18593933]; acrolein [PMID 32845096]; afimoxifene [PMID 16514628]; arsenite(3-) [PMID 23974009]; benzo[a]pyrene [PMID 20106945, 21632981, 27901495]; bisphenol A [PMID 31675489]; chromium atom [PMID 21437242]; cobalt dichloride [PMID 19320972, 19376846]; copper(II) sulfate [PMID 19549813]; cyclosporin A [PMID 20106945, 21632981]; decabromodiphenyl ether [PMID 31675489]; dicrotophos [PMID 28302478]; disodium selenite [PMID 18175754]; formaldehyde [PMID 23649840]; fulvestrant [PMID 16514628]; methyl methanesulfonate [PMID 23649840].
DDX3Y is affected by ozone [PMID 32845096]; paracetamol [PMID 26690555]; potassium chromate [PMID 22714537]; raloxifene hydrochloride [PMID 16514628]; sodium arsenite [PMID 28589171]; testosterone enanthate [PMID 17440010]; tris(2-butoxyethyl) phosphate [PMID 29024780].